# DUSP5 (dual specificity phosphatase 5)

Organism: Homo sapiens
Source: DEPOD

Protein substrates and sites (2):
- MAPK1 (mitogen-activated protein kinase 1): (in vivo); PMID 19741200
- MAPK3 (mitogen-activated protein kinase 3): (in vivo); PMID 19741200
